A logical model


Species
- TIM_space_Complex_complex: symbol path_0_csa540; levels 0-1; fixed; hgnc 17310; hgnc TIMM17B; Ensembl ENSG00000126768; GeneID 10245; UniProt O60830 TIMM17B; refseq NM_005834; GeneID 10440; UniProt Q99595 TIMM17A
- oxidized_space_PARK7_space_dimer_complex: symbol path_0_csa1333; levels 0-1; hgnc 16369; hgnc PARK7; Ensembl ENSG00000116288; refseq NM_007262; GeneID 11315; UniProt Q99497 PARK7
- BCL2L1:BAX_complex: symbol path_0_csa1659; levels 0-1; fixed; refseq NM_138763; hgnc 959; Ensembl ENSG00000087088; hgnc BAX; GeneID 581; UniProt Q07812 BAX; refseq NM_138578; GeneID 598
- TOM_space_complex_complex: symbol path_0_csa541; levels 0-1; fixed; refseq NM_014820; UniProt O94826 TOMM70; hgnc 11985; hgnc TOMM70; GeneID 9868; Ensembl ENSG00000154174; hgnc 34528; Ensembl ENSG00000214736
- BCL2L1:BAX:PARK7_complex: symbol path_0_csa1334; levels 0-1; hgnc 16369; hgnc PARK7; Ensembl ENSG00000116288; refseq NM_007262; GeneID 11315; UniProt Q99497 PARK7; refseq NM_138763; hgnc 959
- PINK1:PRKN_complex_mitochondrion: symbol path_0_csa1419; levels 0-1; GeneID 65018; UniProt Q9BXM7 PINK1; hgnc PINK1; Ensembl ENSG00000158828; refseq NM_032409; hgnc 14581; GeneID 5071; UniProt O60260 PRKN
- PINK1:PRKN_complex_mitochondrion: symbol path_0_csa279; levels 0-1; GeneID 5071; UniProt O60260 PRKN; refseq NM_004562; hgnc 8607; Ensembl ENSG00000185345; hgnc PRKN; GeneID 65018; UniProt Q9BXM7 PINK1
- PARK7_mitochondrion: symbol path_0_sa8485; levels 0-1; hgnc 16369; hgnc PARK7; Ensembl ENSG00000116288; refseq NM_007262; GeneID 11315; UniProt Q99497 PARK7
- PRKN_ubiquitinated: symbol path_0_sa9071; levels 0-1; GeneID 5071; UniProt O60260 PRKN; refseq NM_004562; hgnc 8607; Ensembl ENSG00000185345; hgnc PRKN
- HSPA1L: symbol path_0_sa9072; levels 0-1; fixed; hgnc 5234; GeneID 3305; Ensembl ENSG00000204390; UniProt P34931 HSPA1L; hgnc HSPA1L; refseq NM_005527
- PGAM5: symbol path_0_sa8889; levels 0-1; fixed; Ensembl ENSG00000247077; hgnc 28763; refseq NM_138575; UniProt Q96HS1 PGAM5; GeneID 192111; hgnc PGAM5
- SNCA_neuron: symbol path_0_sa4348; levels 0-1; fixed; hgnc 11138; Ensembl ENSG00000145335; hgnc SNCA; refseq NM_000345; UniProt P37840 SNCA; GeneID 6622
- TOMM40_ubiquitinated: symbol path_0_sa4354; levels 0-1; GeneID 10452; Ensembl ENSG00000130204; refseq NM_001128916; UniProt O96008 TOMM40; hgnc TOMM40; hgnc 18001
- PINK1_mitochondrion: symbol path_0_sa3573; levels 0-1; GeneID 65018; UniProt Q9BXM7 PINK1; hgnc PINK1; Ensembl ENSG00000158828; refseq NM_032409; hgnc 14581
- BAG5: symbol path_0_sa9036; levels 0-1; fixed; hgnc 941; UniProt Q9UL15 BAG5; Ensembl ENSG00000166170; GeneID 9529; hgnc BAG5; refseq NM_001015048
- SNCA_neuron: symbol path_0_sa6466; levels 0-1; fixed; hgnc 11138; Ensembl ENSG00000145335; hgnc SNCA; refseq NM_000345; UniProt P37840 SNCA; GeneID 6622
- FBXO7: symbol path_0_sa11314; levels 0-1; fixed; refseq NM_001033024; hgnc FBXO7; UniProt Q9Y3I1 FBXO7; GeneID 25793; Ensembl ENSG00000100225; hgnc 13586
- TOMM70: symbol path_0_sa4352; levels 0-1; refseq NM_014820; UniProt O94826 TOMM70; hgnc 11985; hgnc TOMM70; GeneID 9868; Ensembl ENSG00000154174
- mitochondrial_space_depolarization_phenotype: symbol path_0_sa6460; levels 0-1; fixed; GO:0051882
- PMPCB: symbol path_0_sa5819; levels 0-1; fixed; refseq NM_004279; Ensembl ENSG00000105819; hgnc 9119; UniProt O75439 PMPCB; hgnc PMPCB; GeneID 9512
- DNM1L: symbol path_0_sa8487; levels 0-1; hgnc 2973; hgnc DNM1L; Ensembl ENSG00000087470; UniProt O00429 DNM1L; refseq NM_012062; GeneID 10059
- PARK7_neuron: symbol path_0_sa8484; levels 0-1; fixed; hgnc 16369; hgnc PARK7; Ensembl ENSG00000116288; refseq NM_007262; GeneID 11315; UniProt Q99497 PARK7
- MAP1LC3A_mitochondrion: symbol path_0_sa7458; levels 0-1; refseq NM_181509; GeneID 84557; hgnc MAP1LC3A; Ensembl ENSG00000101460; hgnc 6838; UniProt Q9H492 MAP1LC3A
- BAG2: symbol path_0_sa9037; levels 0-1; fixed; hgnc BAG2; GeneID 9532; UniProt O95816 BAG2; hgnc 938; refseq NM_004282; Ensembl ENSG00000112208
- mitophagy_phenotype: symbol path_0_sa8110; levels 0-1; GO:0000422
- ATG13_phosphorylated: symbol path_0_sa5375; levels 0-1; fixed; refseq NM_014741; Ensembl ENSG00000175224; UniProt O75143 ATG13; hgnc 29091; hgnc ATG13; GeneID 9776
- PGAM5_space_(S): symbol path_0_sa8891; levels 0-1; Ensembl ENSG00000247077; hgnc 28763; refseq NM_138575; UniProt Q96HS1 PGAM5; GeneID 192111; hgnc PGAM5
- HSPA9: symbol path_0_sa8486; levels 0-1; fixed; hgnc 5244; refseq NM_004134; Ensembl ENSG00000113013; UniProt P38646 HSPA9; hgnc HSPA9; GeneID 3313
- PARL: symbol path_0_sa6459; levels 0-1; fixed; refseq NM_018622; UniProt Q9H300 PARL; GeneID 55486; hgnc PARL; Ensembl ENSG00000175193; hgnc 18253
- PINK1_neuron: symbol path_0_sa3572; levels 0-1; GeneID 65018; UniProt Q9BXM7 PINK1; hgnc PINK1; Ensembl ENSG00000158828; refseq NM_032409; hgnc 14581
- SIAH3: symbol path_0_sa9074; levels 0-1; fixed; hgnc 30553; UniProt Q8IW03 SIAH3; GeneID 283514; Ensembl ENSG00000215475; refseq NM_198849; hgnc SIAH3
- GABARAPL1_neuron: symbol path_0_sa7463; levels 0-1; fixed; UniProt Q9H0R8 GABARAPL1; hgnc 4068; Ensembl ENSG00000139112; refseq NM_001363598; hgnc GABARAPL1; GeneID 23710
- BAG4: symbol path_0_sa9073; levels 0-1; fixed; hgnc BAG4; GeneID 9530; hgnc 940; Ensembl ENSG00000156735; refseq NM_004874; UniProt O95429 BAG4
- SREBF1: symbol path_0_sa9061; levels 0-1; UniProt P36956 SREBF1; refseq NM_004176; GeneID 6720; hgnc 11289; hgnc SREBF1; Ensembl ENSG00000072310
- cholesterol_simple_molecule: symbol path_0_sa9063; levels 0-1; fixed; CHEBI:16113
- VPS13C: symbol path_0_sa11240; levels 0-1; fixed; hgnc VPS13C; Ensembl ENSG00000129003; GeneID 54832; refseq NM_017684; hgnc 23594; UniProt Q709C8 VPS13C
- ATXN3: symbol path_0_sa5900; levels 0-1; fixed; UniProt P54252 ATXN3; hgnc ATXN3; refseq NM_004993; hgnc 7106; Ensembl ENSG00000066427; GeneID 4287
- BNIP3L: symbol path_0_sa7467; levels 0-1; fixed; hgnc 1085; hgnc BNIP3L; GeneID 665; refseq NM_004331; UniProt O60238 BNIP3L; Ensembl ENSG00000104765
- MARK2: symbol path_0_sa5780; levels 0-1; fixed; hgnc 3332; hgnc MARK2; UniProt Q7KZI7 MARK2; Ensembl ENSG00000072518; GeneID 2011; refseq NM_017490
- neuron_space_death_phenotype: symbol path_0_sa6465; levels 0-1; GO:1901216
- ROS_simple_molecule: symbol path_0_sa5552; levels 0-1; fixed; CHEBI:26523
- fatty_space_acid_simple_molecule: symbol path_0_sa9062; levels 0-1; fixed; CHEBI:35366
- PINK1_space_(fragment_space_52kD): symbol path_0_sa7820; levels 0-1; GeneID 65018; UniProt Q9BXM7 PINK1; hgnc PINK1; Ensembl ENSG00000158828; refseq NM_032409; hgnc 14581
- MAP1LC3A_neuron: symbol path_0_sa7462; levels 0-1; fixed; refseq NM_181509; GeneID 84557; hgnc MAP1LC3A; Ensembl ENSG00000101460; hgnc 6838; UniProt Q9H492 MAP1LC3A
- PRKN: symbol path_0_sa4954; levels 0-1; fixed; GeneID 5071; UniProt O60260 PRKN; refseq NM_004562; hgnc 8607; Ensembl ENSG00000185345; hgnc PRKN
- HSP90: symbol path_0_sa9058; levels 0-1; fixed; InterPro IPR001404
- FBXW7: symbol path_0_sa9065; levels 0-1; fixed; refseq NM_001013415; hgnc 16712; hgnc FBXW7; Ensembl ENSG00000109670; GeneID 55294; UniProt Q969H0 FBXW7
- GABARAP: symbol path_0_sa8968; levels 0-1; fixed; hgnc 4067; hgnc GABARAP; refseq NM_007278; UniProt O95166 GABARAP; Ensembl ENSG00000170296; GeneID 11337
- OPTN: symbol path_0_sa10393; levels 0-1; fixed; GeneID 10133; Ensembl ENSG00000123240; refseq NM_021980; hgnc OPTN; UniProt Q96CV9 OPTN; hgnc 17142
- GABARAPL1_mitochondrion: symbol path_0_sa7459; levels 0-1; UniProt Q9H0R8 GABARAPL1; hgnc 4068; Ensembl ENSG00000139112; refseq NM_001363598; hgnc GABARAPL1; GeneID 23710
- ubiquitin_phosphorylated: symbol path_0_sa8450; levels 0-1; InterPro IPR019956; hgnc UBB
- SNCA_mitochondrion: symbol path_0_sa4349; levels 0-1; hgnc 11138; Ensembl ENSG00000145335; hgnc SNCA; refseq NM_000345; UniProt P37840 SNCA; GeneID 6622
- PMPCA: symbol path_0_sa3576; levels 0-1; fixed; UniProt Q10713 PMPCA; hgnc 18667; Ensembl ENSG00000165688; hgnc PMPCA; GeneID 23203; refseq NM_015160
- NEDD8: symbol path_0_sa5774; levels 0-1; fixed; hgnc 7732; GeneID 4738; refseq NM_006156; hgnc NEDD8; UniProt Q15843 NEDD8; Ensembl ENSG00000129559
- TOMM20_ubiquitinated: symbol path_0_sa4353; levels 0-1; Ensembl ENSG00000173726; refseq NM_014765; UniProt Q15388 TOMM20; GeneID 9804; hgnc TOMM20; hgnc 20947
- CCCP_simple_molecule: symbol path_0_sa2287; levels 0-1; fixed; CHEBI:3259

Logical rules
- oxidized_space_PARK7_space_dimer_complex: level 1 if path_0_sa8485 = 1; otherwise 0
   inputs: PARK7_mitochondrion (activates)
   PMID 18711745
- BCL2L1:BAX:PARK7_complex: level 1 if path_0_csa1659 = 1 and path_0_sa8485 = 1; otherwise 0
   inputs: BCL2L1:BAX_complex (activates), PARK7_mitochondrion (activates)
   PMID 22892098
- PINK1:PRKN_complex_mitochondrion (path_0_csa1419): level 1 if (path_0_sa9061 = 1 or path_0_sa9065 = 1 or path_0_sa9063 = 1 or path_0_sa9062 = 1 or path_0_sa9072 = 1 or path_0_sa11314 = 1) and path_0_sa9071 = 1 and path_0_sa3573 = 1 and path_0_sa9073 = 0 and path_0_sa9074 = 0; otherwise 0
   inputs: PRKN_ubiquitinated (activates), PINK1_mitochondrion (activates), SREBF1 (activates), FBXW7 (activates), cholesterol_simple_molecule (activates), fatty_space_acid_simple_molecule (activates), HSPA1L (activates), BAG4 (inhibits), SIAH3 (inhibits), FBXO7 (activates)
   PMID 24912190, PMID 24270810, PMID 27090516
- PINK1:PRKN_complex_mitochondrion (path_0_csa279): level 1 if (path_0_sa2287 = 1 or path_0_sa5552 = 1) and path_0_sa3573 = 1 and path_0_sa9071 = 1 and path_0_sa7820 = 0 or path_0_sa11240 = 0; otherwise 0
   inputs: PINK1_mitochondrion (activates), PRKN_ubiquitinated (activates), CCCP_simple_molecule (activates), ROS_simple_molecule (activates), PINK1_space_(fragment_space_52kD) (inhibits), VPS13C (inhibits)
   PMID 24912190, PMID 20098416, PMID 19029340, PMID 26942284
- PARK7_mitochondrion: level 1 if path_0_sa8484 = 1 and path_0_sa8486 = 1; otherwise 0
   inputs: PARK7_neuron (activates), HSPA9 (activates)
   PMID 16298734, PMID 23326576, PMID 15181200, PMID 19124468, PMID 23064436, PMID 15790532
- PRKN_ubiquitinated: level 1 if (path_0_sa3572 = 1 or path_0_sa8450 = 1) and path_0_sa4954 = 1 or path_0_sa4954 = 1 and path_0_sa5900 = 1; otherwise 0
   inputs: PRKN (activates), PINK1_neuron (activates), ubiquitin_phosphorylated (activates), ATXN3 (activates)
   PMID 24784582, PMID 24751536, PMID 24660806, PMID 21694720, PMID 20940148, PMID 22081612
- TOMM40_ubiquitinated: level 1 if path_0_csa541 = 1 and path_0_csa1419 = 1; otherwise 0
   inputs: TOM_space_complex_complex (activates), PINK1:PRKN_complex_mitochondrion (path_0_csa1419) (activates)
   PMID 21454557, PMID 22448035
- PINK1_mitochondrion: level 1 if path_0_sa3573 = 1 and path_0_csa540 = 1 and path_0_sa6460 = 0 or path_0_sa3573 = 1 and path_0_sa8889 = 1 or path_0_sa5780 = 1 or path_0_csa541 = 1 or path_0_sa9061 = 1 or (path_0_csa541 = 1 or path_0_sa9058 = 1) and path_0_sa3572 = 1; otherwise 0
   inputs: PINK1_mitochondrion (activates), TIM_space_Complex_complex (activates), mitochondrial_space_depolarization_phenotype (inhibits), PGAM5 (activates), MARK2 (activates), TOM_space_complex_complex (activates), SREBF1 (activates), PINK1_neuron (activates), HSP90 (activates)
   PMID 21115803, PMID 21115803, PMID 22238344, PMID 24270810, PMID 24912190, PMID 21115803
- TOMM70: level 1 if path_0_csa541 = 1 and path_0_csa1419 = 1; otherwise 0
   inputs: TOM_space_complex_complex (activates), PINK1:PRKN_complex_mitochondrion (path_0_csa1419) (activates)
   PMID 21454557, PMID 22448035
- DNM1L: level 1 if path_0_csa1333 = 1; otherwise 0
   inputs: oxidized_space_PARK7_space_dimer_complex (activates)
   PMID 22187934
- MAP1LC3A_mitochondrion: level 1 if path_0_sa7462 = 1 and path_0_sa7467 = 1; otherwise 0
   inputs: MAP1LC3A_neuron (activates), BNIP3L (activates)
   PMID 20010802
- mitophagy_phenotype: level 1 if path_0_csa1333 = 1 or path_0_sa7458 = 1 or path_0_sa7459 = 1 or path_0_sa5375 = 1 or path_0_sa8487 = 1 or path_0_sa8968 = 1 or path_0_sa9071 = 1 or path_0_csa279 = 1 or path_0_sa10393 = 1; otherwise 0
   inputs: oxidized_space_PARK7_space_dimer_complex (activates), MAP1LC3A_mitochondrion (activates), GABARAPL1_mitochondrion (activates), ATG13_phosphorylated (activates), DNM1L (activates), GABARAP (activates), PRKN_ubiquitinated (activates), PINK1:PRKN_complex_mitochondrion (path_0_csa279) (activates), OPTN (activates)
   PMID 20940149, PMID 20186336, PMID 21317550, PMID 20010802, PMID 20010802, PMID 21855797
- PGAM5_space_(S): level 1 if (path_0_sa6459 = 1 or path_0_sa6460 = 1) and path_0_sa8889 = 1; otherwise 0
   inputs: PGAM5 (activates), PARL (activates), mitochondrial_space_depolarization_phenotype (activates)
   PMID 22915595
- PINK1_neuron: level 1 if path_0_sa5774 = 1 or path_0_sa3572 = 1 and path_0_sa9036 = 0 and path_0_sa9037 = 0; otherwise 0
   inputs: NEDD8 (activates), PINK1_neuron (activates), BAG5 (inhibits), BAG2 (inhibits)
   PMID 22388932, PMID 24475098, PMID 24383081
- SREBF1: level 1 if path_0_sa9065 = 1; otherwise 0
   inputs: FBXW7 (activates)
   PMID 24912190
- neuron_space_death_phenotype: level 1 if path_0_sa8110 = 1 and path_0_sa6466 = 1; otherwise 0
   inputs: mitophagy_phenotype (activates), SNCA_neuron (path_0_sa6466) (activates)
   PMID 21252228, PMID 20887775
- PINK1_space_(fragment_space_52kD): level 1 if (path_0_sa6459 = 1 or path_0_sa3576 = 1 or path_0_sa5819 = 1) and path_0_sa3573 = 1 or path_0_sa9058 = 1; otherwise 0
   inputs: PINK1_mitochondrion (activates), PARL (activates), PMPCA (activates), PMPCB (activates), HSP90 (activates)
   PMID 21115803, PMID 22354088, PMID 24357652, PMID 18397367
- GABARAPL1_mitochondrion: level 1 if path_0_sa7463 = 1 and path_0_sa7467 = 1; otherwise 0
   inputs: GABARAPL1_neuron (activates), BNIP3L (activates)
   PMID 20010802
- ubiquitin_phosphorylated: level 1 if path_0_sa3572 = 1; otherwise 0
   inputs: PINK1_neuron (activates)
   PMID 24784582
- SNCA_mitochondrion: level 1 if path_0_sa4348 = 1 and path_0_csa541 = 1; otherwise 0
   inputs: SNCA_neuron (path_0_sa4348) (activates), TOM_space_complex_complex (activates)
   PMID 18245082
- TOMM20_ubiquitinated: level 1 if path_0_csa541 = 1 and path_0_csa1419 = 1; otherwise 0
   inputs: TOM_space_complex_complex (activates), PINK1:PRKN_complex_mitochondrion (path_0_csa1419) (activates)
   PMID 21454557, PMID 22448035

This is source (SBML model, repository sybila/biodivine-boolean-models).